Kinetic measurements of one enzymatic reaction
Homo sapiens: 6-pyruvoyltetrahydropterin synthase (EC 4.2.3.12).
  - forward direction; recombinant; pH 7.4, 37 °C; kcat 0.032 s^-1, Km(7,8-Dihydroneopterin 3'-triphosphate) 1.16e-05 ± 2.4e-06 M
  - forward direction; recombinant; pH 7.4, 37 °C; kcat/Km(7,8-Dihydroneopterin 3'-triphosphate) 4100 M^-1 s^-1, kcat 0.033 s^-1, Km(7,8-Dihydroneopterin 3'-triphosphate) 8.1e-06 M
Homo sapiens: 6-pyruvoyltetrahydropterin synthase (EC 4.2.3.12), PTS (Q03393). Source: Serine 19 of human 6-pyruvoyltetrahydropterin synthase is phosphorylated by cGMP protein kinase II (PMID 10531334).
  - forward direction
  values for wildtype, pH 7.4, 37.0 °C: Km(7,8-Dihydroneopterin 3'-triphosphate) 8.1e-06 M, kcat(7,8-Dihydroneopterin 3'-triphosphate) 0.033 s^-1, kcat/Km(7,8-Dihydroneopterin 3'-triphosphate) 4100 M^-1 s^-1
  values for mutant S19A, pH 7.4, 37.0 °C: Km(7,8-Dihydroneopterin 3'-triphosphate) 5.5e-06 M, kcat(7,8-Dihydroneopterin 3'-triphosphate) 0.035 s^-1, kcat/Km(7,8-Dihydroneopterin 3'-triphosphate) 6400 M^-1 s^-1
Homo sapiens: 6-pyruvoyltetrahydropterin synthase (EC 4.2.3.12), PTS (Q03393). Source: Structural and functional consequences of mutations in 6-pyruvoyltetrahydropterin synthase causing hyperphenylalaninemia in humans. Phosphorylation is a requirement for in vivo activity (PMID 7493990).
  - forward direction; tissue skin fibroblast
  values for wildtype, pH 7.4, 37.0 °C: Km(7,8-Dihydroneopterin 3'-triphosphate) 1.16e-05 M, kcat(7,8-Dihydroneopterin 3'-triphosphate) 0.032 s^-1
  values for mutant R16C, pH 7.4, 37.0 °C: Km(7,8-Dihydroneopterin 3'-triphosphate) 3.08e-05 M, kcat(7,8-Dihydroneopterin 3'-triphosphate) 0.012 s^-1
  values for mutant R25Q, pH 7.4, 37.0 °C: Km(7,8-Dihydroneopterin 3'-triphosphate) 3.05e-05 M, kcat(7,8-Dihydroneopterin 3'-triphosphate) 0.02 s^-1
  values for mutant P87L, pH 7.4, 37.0 °C: Km(7,8-Dihydroneopterin 3'-triphosphate) 1.3e-05 M, kcat(7,8-Dihydroneopterin 3'-triphosphate) 0.01 s^-1
Salmo salar: 6-pyruvoyltetrahydropterin synthase (EC 4.2.3.12).
  - forward direction; pH 7.4, 37 °C; specific enz. activity 7.667e-05 mol s^-1 g^-1, concentration(Mg2+) 0.008 M, concentration(7,8-Dihydroneopterin 3'-triphosphate) 2e-05 M, Km(7,8-Dihydroneopterin 3'-triphosphate) 2.2e-06 M

Reaction: 7,8-Dihydroneopterin 3'-triphosphate <-> Triphosphate + 6-Pyruvoyltetrahydropterin (SABIO-RK)